ACADSB: pathway-derived functional interactions
Reactome functional interaction network. Organism: Homo sapiens.

ACADSB is functionally linked, without direction, to [same complex, shared input] LONP1.